Increase, Insulin resistance
Key event 2119, AOP-Wiki

Level of organisation: Organ
Component: process Insulin resistance (HP:0000855), action increased
Upstream events: Thyroxine (T4) in serum, Decreased; Increase in inflammation; Impaired insulin signaling; Increase, Glucocorticoid receptor activation
Downstream events: Metabolically unhealthy Obesity; Metabolic syndrome; Increase, Adipose lipolysis
Taxa (evidence): human (high), rat (high)
Life stages: Adult (high)
Sex: Male (high), Female (high)

Part of:
- PM2.5-related AOP frameworks on liver diseases (AOP 454, as key event)
- Succinate dehydrogenase inhibition leading to increased insulin resistance through reduction in circulating thyroxine (AOP 457, as adverse outcome)
- ERa inactivation alters AT expansion and functions and leads to insulin resistance and metabolically unhealthy obesity (AOP 493, as key event)
- ERa inactivation alters mitochondrial functions and insulin signalling in skeletal muscle and leads to insulin resistance and metabolic syndrome (AOP 497, as adverse outcome)
- Increased 11β-Hydroxysteroid dehydrogenase type 1 activity leading to MASLD progression via insulin resistance-associated mitochondrial dysfunction (AOP 624, as key event)
- Increased 11β-Hydroxysteroid dehydrogenase type 1 activity leading to MASLD progression via insulin resistance-associated oxidative stress (AOP 625, as key event)
- Increased 11β-Hydroxysteroid dehydrogenase type 1 activity leading to MASLD progression via insulin resistance-associated endoplasmic reticulum stress (AOP 626, as key event)

How it works:
Under normal physiological conditions, an increase in plasma glucose, for instance in the post-prandial phase, leads to increased insulin secretion by the pancreas, and consequent increase in plasma insulin concentration. The insulin increases glucose uptake into peripheral tissues, and inhibits hepatic glycogenolysis and gluconeogenesis. In times of stress, the insulin response can be inhibited by stress hormones and proinhibitory cytokines, a mechanism known as insulin resistance (IR), that serves to maintain blood glucose levels during stress response (Tsatsoulis et al, 2013). Inappropriate stress hormone and cytokine generation can lead to individuals showing inappropriate insulin resistance, manifested as lack of insulin-stimulation of glucose uptake into adipose and muscle, and lack of insulin suppression of hepatic glucose release.
IR is associated with multiple health conditions including obesity, type 2 diabetes mellitus, metabolic syndrome, cardiovascular disease, metabolism associated fatty liver disease and polycystic ovary syndrome. It is a complex metabolic disorder, the exact causes of which are still to be fully resolved (Li et al, 2022). The mechanism by which IR manifests itself is primarily by abnormalities in insulin signal transduction (Pei et al, 2022).

How it is measured or detected:
Clinical detection of insulin resistance generally requires measurement of plasma insulin and/or glucose under controlled circumstances, or alongside specific interventions designed to elicit a physiological insulin response. Multiple methods of differing complexity, technical challenge, invasiveness and reliability have been devised (see Sharma et al, 2020 for a review). The hyperinsulineamic euglycaemic clamp (HEC), involving intravenous infusion of insulin to reach steady state glycemic is considered the gold standard, but is challenging, expensive and invasive. Other methods, such as the homeostatic model for insulin resistance (HOMA-IR), a single sample method, are simpler and less invasive, but show greater interindividual variability and only moderate agreement with the HEC. They are more suitable as epidemiological tools for population assessments (Sharma et al, 2020).

Taxonomic applicability:
IR, as determined by clinical measurements, as above, can be determined for male and female adult and young humans.

References:
Li, M. et al (2022), "Trends in insulin resistance: insights into mechanisms and therapeutic strategy", Signal Transduction and Targeted Therapy, Vol 7, 216.
Pei, J. et al (2022), "Current studies on molecular mechanisms of insulin resistance", Journal of Diabetes Research, Vol 2022, Article ID 1863429.
Sharma V.R. et al (2020), "Measuring Insulin Resistance in Humans", Hormone Research in Paediatrics, Vol 93, pp 577-588.
Tsatsoulis, A. et al (2013), "Insulin resistance: An adaptive mechanism becomes maladaptive in the current environment — An evolutionary perspective", Metabolism, Vol 62, pp 622-633.